P57 compound
Rattus norvegicus, Comparative Toxicogenomics Database, MeSH C471266

Effects on cell and tissue processes:
- P57 compound results in decreased negative regulation of eating behavior, in Third Ventricle (PMID 15312781)
- [P57 compound affects regulation of ATP metabolic process] which results in increased abundance of Adenosine Triphosphate, in Hippocampus, Neurons, Cells, Cultured (PMID 15312781)
